S-adenosylmethioninamine biosynthesis in Solanum tuberosum (Potato)

Class: Amine and polyamine biosynthesis

Sub-pathway: S-adenosylmethioninamine from S-adenosyl-L-methionine
Step 1 of 1: S-adenosylmethionine decarboxylase proenzyme, gene SAMDC, UniProt Q04694, EC 4.1.1.50
  S-adenosyl-L-methionine + H(+) = S-adenosyl 3-(methylsulfanyl)propylamine + CO2 [RHEA:15981]
  Cofactors: pyruvate
